2-glyceryl-prostaglandin H2 (cpd41355) in ModelSEED biochemistry

formula C23H38O7, charge 0; SMILES CCCCC[C@H](O)/C=C/[C@@H]1[C@@H](C/C=C\CCCC(=O)OC(CO)CO)[C@@H]2C[C@H]1OO2; InChIKey XWDRGTGPJCBPGC-PKBBWAGBSA-N

Synonyms: 1,3-dihydroxypropan-2-yl (5Z)-7-{(1R,4S,5R,6R)-6-[(1E,3S)-3-hydroxyoct-1-en-1-yl]-2,3-dioxabicyclo[2.2.1]heptan-5-yl}hept-5-enoate; 1,3-dihydroxypropan-2-yl (5Z,9S,11R,13E,15S)-15-hydroxy-9,11-epidioxyprosta-5,13-dien-1-oate

ChEBI 85166

Formed in:
- 2 H+ + Donor-H2 + 2-glyceryl-prostaglandin G2 <=> H2O + Sulfur-Acceptors + 2-glyceryl-prostaglandin H2 (rxn52055)
Consumed in:
- 2-glyceryl-prostaglandin H2 => 2-glyceryl-prostaglandin D2 (rxn53104)
- 2-glyceryl-prostaglandin H2 => 2-glyceryl-prostaglandin E2 (rxn53474)